Curated chemical-gene interactions, Comparative Toxicogenomics Database
Organism: organism not stated

The compound results in decreased activity of protein:
- IDO1 (PMID 27020609)
- TOP1 (PMID 8600349)

Compound: norharman (MeSH C010262)
